Reaction: 5 UDP (MNXM1102128) + 3 GDP (MNXM1103285) + ADP (MNXM40333) + Lipopolysacharide Hp specific (MNXM8848) = 2 UDP-N-acetyl-alpha-D-glucosamine (MNXM1104529) + 2 UDP-alpha-D-galactose (MNXM1104754) + 3 GDP-L-fucose (MNXM1106004) + ADP-D-glycero-beta-D-manno-heptose (MNXM1107947) + Core lps hp (MNXM11157) + UDP-alpha-D-glucose (MNXM1364019)
Not balanced or not checked.

The same reaction in each source database:
- ModelSEED: UDP-glucose + 2 UDP-N-acetylglucosamine + 2 UDP-galactose + 3 GDP-L-fucose + ADP-D-glycero-D-manno-heptose + core-lps-hp = ADP + 5 UDP + 3 GDP + LipopolysacharideHpspecific

Names: LPSSYN_HP; FormationforLPSfromCoreoligosaccharide-LipidAandO-chain

Source identifiers: ModelSEED rxn10920
MetaNetX MNXR152187
